CPD2GG-5240 (cpd28841) in ModelSEED biochemistry

formula C30H46O6, charge 0, mass 502.69

Formed in:
- CPD2GG-5266 <=> CPD2GG-5240 (rxn28826, EC 1.14.-.-)
Consumed in:
- CPD2GG-5240 <=> 3-glc-glc-rha, 28-glc medicagenic acid (rxn28828, EC 2.4.-.-)
- CPD2GG-5240 <=> 3-glc, 28-ara-rha-xyl medicagenic acid (rxn28835, EC 2.4.1.-)
- CPD2GG-5240 <=> 3-glc, 28-glc medicagenic acid (rxn28836, EC 2.4.-.-)
- CPD2GG-5240 <=> 3-glc-glc-medicagenic acid (rxn28838, EC 2.4.-.-)